Kinetic measurements of one enzymatic reaction
Medicago sativa: naringenin-chalcone synthase (EC 2.3.1.74), CHS2 (P30074). Source: Expanding the biosynthetic repertoire of plant type III polyketide synthases by altering starter molecule specificity (PMID 11959984).
  - forward direction
  values for wildtype CHS2, N-terminal His-tag, pH 7.0, 25.0 °C: Km(4-Coumaroyl-CoA) 6.1e-06 M, kcat(4-Coumaroyl-CoA) 0.08567 s^-1, kcat/Km(4-Coumaroyl-CoA) 1.404e+04 M^-1 s^-1
  values for mutant F265V CHS2, N-terminal His-tag, pH 7.0, 25.0 °C: Km(4-Coumaroyl-CoA) 5e-06 M, kcat(4-Coumaroyl-CoA) 0.0335 s^-1, kcat/Km(4-Coumaroyl-CoA) 6700 M^-1 s^-1
  values for mutant F215S CHS2, N-terminal His-tag, pH 7.0, 25.0 °C: Km(4-Coumaroyl-CoA) 4e-06 M, kcat(4-Coumaroyl-CoA) 0.0003333 s^-1, kcat/Km(4-Coumaroyl-CoA) 83 M^-1 s^-1

Reaction: 3 Malonyl-CoA + 4-Coumaroyl-CoA <-> 4 Coenzyme A + 3 CO2 + p-Coumaroyltriacetic acid lactone (SABIO-RK)